enabled by EMI2 Scer
GO-CAM causal activity model. Organism: Saccharomyces cerevisiae S288C.

Activities:
1. hexokinase activity, enabled by EMI2 [direct assay: PMID 34354536]
   magnesium(2+) + ATP => D-hexose 6-phosphate + ADP [PMID 34354536]
   part of: hexose metabolic process [PMID 34354536]

Gene products: EMI2